# Gnb4
Organism: Mus musculus
Protein name: Guanine nucleotide-binding protein subunit beta-4

Receptors in cell-cell communication lists:
- Kcnj6 (G protein-activated inward rectifier potassium channel 2): listed by CellTalkDB; PMID 27074662